L-tryptophan biosynthesis in Rhizorhabdus wittichii (strain DSM 6014 / CCUG 31198 / JCM 15750 / NBRC 105917 / EY 4224 / RW1) (Sphingomonas wittichii)

Class: Amino-acid biosynthesis

Sub-pathway: L-tryptophan from chorismate
Step 4 of 5: Indole-3-glycerol phosphate synthase, gene trpC (Swit_3219), UniProt A5VBA0, EC 4.1.1.48
  1-(2-carboxyphenylamino)-1-deoxy-D-ribulose 5-phosphate + H(+) = (1S,2R)-1-C-(indol-3-yl)glycerol 3-phosphate + CO2 + H2O [RHEA:23476]
  Evidence for the pathway: by sequence model
Step 5 of 5: Tryptophan synthase alpha chain, gene trpA (Swit_2727), UniProt A5V9W7, EC 4.2.1.20
  (1S,2R)-1-C-(indol-3-yl)glycerol 3-phosphate + L-serine = D-glyceraldehyde 3-phosphate + L-tryptophan + H2O [RHEA:10532]
  Function: The alpha subunit is responsible for the aldol cleavage of indoleglycerol phosphate to indole and glyceraldehyde 3-phosphate.
  Evidence for the pathway: by sequence model
